NgnD, Nuclear transport factor 2 family protein (MITE MITE0000113; uniprot UPI001005A892, genpept AXG22404.1)

Organism: Nocardia argentinensis
Cluster: nargenicin A1, nargenicin A1 (MIBiG BGC0002024)

Reaction 1: cyclization. [6+4] cycloaddition; NgnD acts likely similar to a bispericyclase
  CC[C@H]1OC(=O)CC/C=C/C=C/C[C@H](O)[C@H](C)[C@@H](O)/C=C/C(C)=C/[C@H]1C => CC[C@H]1OC(=O)CCC2C=CC3C[C@H](O)[C@H](C)[C@H](O)C3C2/C(C)=C/[C@H]1C [intermediate]
  reaction SMARTS: [#6:1]-[#6:2]-[#6@H:3]1-[#8:4]-[#6:5](=[O:6])-[#6:7]-[#6:8]\[#6:9]=[#6:10]\[#6:11]=[#6:12]\[#6:13]-[#6@H:14](-[#8:15])-[#6@H:16](-[#6:17])-[#6@@H:18](-[#8:19])\[#6:20]=[#6:21]\[#6:22](\[#6:23])=[#6:24]\[#6@H:25]-1-[#6:26]>>[#6:1]-[#6:2]-[#6@H:3]1-[#8:4]-[#6:5](=[O:6])-[#6:7]-[#6:8]-[#6:9]-2-[#6:10]=[#6:11]-[#6:12]-3-[#6:13]-[#6@H:14](-[#8:15])-[#6@H:16](-[#6:17])-[#6@H:18](-[#8:19])-[#6:20]-3-[#6:21]-2\[#6:22](-[#6:23])=[#6:24]\[#6@H:25]-1-[#6:26]
  evidence: Knock-out studies; doi:10.1021/acschembio.9b01034

References: doi:10.1021/acschembio.9b01034